POSTN: pathway-derived functional interactions
Reactome functional interaction network. Organism: Homo sapiens.

POSTN is acted on by [expression control] EP300, HDAC2, JUND, USF1.